Cross-talk between lipid homeostasis and endoplasmic reticulum stress in neurodegeneration: insights for HIV-1 associated neurocognitive disorders (HAND)
Cross-talk between lipid homeostasis and endoplasmic reticulum stress in neurodegeneration: insights for HIV-1 associated neurocognitive disorders (HAND). Bahareh Torkzaban, et al. Neurochem Int. ;141:104880-104880. PMC8208232, F2

the schematic shows the HIV-induced UPR activation in neurons. HIV-mediated neurotoxins through infected microglia and astrocytes increase the level of ER-stress inducers including: free radicals, imbalance Ca2+, accumulation of free fatty acids (FA) as well as triglyceride (TG) that leads to UPR activation. Moreover, accumulation of unfolded/misfolded proteins and toxic lipid species such as ceramides is associated with HIV toxicity in neurons. Although there is no direct evidence indicating the link between UPR and neuronal apoptosis in HAND, it has been suggested that accumulation of HIV-induced ER-stress markers (BiP and ATF6) can cause cell death. The luminal side of ATF6 and PERK are bound to the BiP which keep them inactivated. Upon UPR activation BiP releases from this complex to assist with refolding proteins and in response to FA and TG accumulation. Activated ATF6 passes through the nucleus and upregulates the ERSE (ER stress response Elements) regulated genes expression such as CHOP which activate the apoptosis pathway. IRE1-α also activates in response to increased amount of saturated FA and sterol, as well as unfolded protein accumulation. In sum, this schematic briefly shows the overlaps between HIV-derived lipid dysregulation and accumulation of unfolded proteins in UPR activation(Created with BioRender.com).

Text mining of the figure suggests these Mus musculus genes: Atf6, fa, Tg
